Sphingolipid biosynthesis in Mus musculus (Mouse)

Class: Membrane lipid metabolism

Member: Sphingolipid delta(4)-desaturase/C4-monooxygenase DES2, gene Degs2, UniProt Q8R2F2, EC 1.14.18.5, 1.14.19.17
  a dihydroceramide + 2 Fe(II)-[cytochrome b5] + O2 + 2 H(+) = a phytoceramide + 2 Fe(III)-[cytochrome b5] + H2O [RHEA:55808] PMID:14731113, PMID:16571104
  an N-acylsphinganine + 2 Fe(II)-[cytochrome b5] + O2 + 2 H(+) => an N-acylsphing-4-enine + 2 Fe(III)-[cytochrome b5] + 2 H2O [RHEA:46544] PMID:11937514, PMID:14731113, PMID:16571104
  an N-acylsphinganine + 2 Fe(II)-[cytochrome b5] + O2 + 2 H(+) => an N-acyl-(4R)-4-hydroxysphinganine + 2 Fe(III)-[cytochrome b5] + H2O [RHEA:46364] PMID:11937514
  N-octanoylsphinganine + 2 Fe(II)-[cytochrome b5] + O2 + 2 H(+) => N-octanoyl-4-hydroxysphinganine + 2 Fe(III)-[cytochrome b5] + H2O [RHEA:43116]
  Location: Endoplasmic reticulum membrane; Multi-pass membrane protein
  Evidence for the pathway: experimental (PMID:11937514)
